MNXR171300: reaction in the MetaNetX namespace

Reaction: H(+) (MNXM1) + (R)-10-hydroxyoctadecanoate (MNXM4197) + 1-octadecanoyl-sn-glycero-3-phosphoserine (MNXM78757) = 1-octadecanoyl-2-(10-hydroxyoctadecanoyl)-sn-glycero-3-phospho-L-serine (MNXM746956) + H2O (WATER)
Mass and charge balanced.
Compounds:
- H(+) (MNXM1; mnx:PROTON), H, charge 1, SMILES [H+]
- (R)-10-hydroxyoctadecanoate (MNXM4197; chebi:15683), C18H35O3, charge -1, SMILES CCCCCCCC[C@@H](O)CCCCCCCCC(=O)[O-]
- 1-octadecanoyl-sn-glycero-3-phosphoserine (MNXM78757; chebi:84467), C24H47NO9P, charge -1, SMILES CCCCCCCCCCCCCCCCCC(=O)OC[C@@H](O)COP(=O)([O-])OC[C@H]([NH3+])C(=O)[O-]
- 1-octadecanoyl-2-(10-hydroxyoctadecanoyl)-sn-glycero-3-phospho-L-serine (MNXM746956; chebi:143088), C42H81NO11P, charge -1, SMILES CCCCCCCCCCCCCCCCCC(=O)OC[C@H](COP(=O)([O-])OC[C@H]([NH3+])C(=O)[O-])OC(=O)CCCCCCCCC(O)CCCCCCCC
- H2O (WATER; mnx:WATER), H2O, charge 0, SMILES [H]O[H]

The same reaction in each source database:
- Rhea 59368: 1-octadecanoyl-2-(10-hydroxyoctadecanoyl)-sn-glycero-3-phospho-L-serine + H2O = 1-octadecanoyl-sn-glycero-3-phosphoserine + 10-hydroxyoctadecanoate + H(+)
